Enzyme: trx
Organism: Drosophila melanogaster
Source: iPTMnet
Note: the organism is that of the substrates

Substrates (methylation sites) (1):
- trx (trithorax): C3641 (UniProt); PMID 24235145
